A logical model

re exactly {E2F1, ERK, FOS, JUN, NF_kB, SHH, TCF}; level 1 if active inputs are exactly {E2F1, ERK, FOS, JUN, NF_kB, SHH, TCF, mTORC1}; level 1 if active inputs are exactly {E2F1, ERK, FOS, JUN, NF_kB, SHH, TCF, AR_ERG}; level 1 if active inputs are exactly {E2F1, ERK, FOS, JUN, NF_kB, SHH, TCF, AR_ERG, mTORC1}; level 1 if active inputs are exactly {E2F1, ERK, FOS, JUN, NF_kB, p38}; level 1 if active inputs are exactly {E2F1, ERK, FOS, JUN, NF_kB, p38, mTORC1}; level 1 if active inputs are exactly {E2F1, ERK, FOS, JUN, NF_kB, p38, AR_ERG}; level 1 if active inputs are exactly {E2F1, ERK, FOS, JUN, NF_kB, p38, AR_ERG, mTORC1}; level 1 if active inputs are exactly {E2F1, ERK, FOS, JUN, NF_kB, p38, TCF}; level 1 if active inputs are exactly {E2F1, ERK, FOS, JUN, NF_kB, p38, TCF, mTORC1}; level 1 if active inputs are exactly {E2F1, ERK, FOS, JUN, NF_kB, p38, TCF, AR_ERG}; level 1 if active inputs are exactly {E2F1, ERK, FOS, JUN, NF_kB, p38, TCF, AR_ERG, mTORC1}; level 1 if active inputs are exactly {E2F1, ERK, FOS, JUN, NF_kB, p38, SHH}; level 1 if active inputs are exactly {E2F1, ERK, FOS, JUN, NF_kB, p38, SHH, mTORC1}; level 1 if active inputs are exactly {E2F1, ERK, FOS, JUN, NF_kB, p38, SHH, AR_ERG}; level 1 if active inputs are exactly {E2F1, ERK, FOS, JUN, NF_kB, p38, SHH, AR_ERG, mTORC1}; level 1 if active inputs are exactly {E2F1, ERK, FOS, JUN, NF_kB, p38, SHH, TCF}; level 1 if active inputs are exactly {E2F1, ERK, FOS, JUN, NF_kB, p38, SHH, TCF, mTORC1}; level 1 if active inputs are exactly {E2F1, ERK, FOS, JUN, NF_kB, p38, SHH, TCF, AR_ERG}; level 1 if active inputs are exactly {E2F1, ERK, FOS, JUN, NF_kB, p38, SHH, TCF, AR_ERG, mTORC1}; level 1 if active inputs are exactly {E2F1, ERK, FOS, JUN, GLI}; level 1 if active inputs are exactly {E2F1, ERK, FOS, JUN, GLI, mTORC1}; level 1 if active inputs are exactly {E2F1, ERK, FOS, JUN, GLI, AR_ERG}; level 1 if active inputs are exactly {E2F1, ERK, FOS, JUN, GLI, AR_ERG, mTORC1}; level 1 if active inputs are exactly {E2F1, ERK, FOS, JUN, GLI, TCF}; level 1 if active inputs are exactly {E2F1, ERK, FOS, JUN, GLI, TCF, mTORC1}; level 1 if active inputs are exactly {E2F1, ERK, FOS, JUN, GLI, TCF, AR_ERG}; level 1 if active inputs are exactly {E2F1, ERK, FOS, JUN, GLI, TCF, AR_ERG, mTORC1}; level 1 if active inputs are exactly {E2F1, ERK, FOS, JUN, GLI, SHH}; level 1 if active inputs are exactly {E2F1, ERK, FOS, JUN, GLI, SHH, mTORC1}; level 1 if active inputs are exactly {E2F1, ERK, FOS, JUN, GLI, SHH, AR_ERG}; level 1 if active inputs are exactly {E2F1, ERK, FOS, JUN, GLI, SHH, AR_ERG, mTORC1}; level 1 if active inputs are exactly {E2F1, ERK, FOS, JUN, GLI, SHH, TCF}; level 1 if active inputs are exactly {E2F1, ERK, FOS, JUN, GLI, SHH, TCF, mTORC1}; level 1 if active inputs are exactly {E2F1, ERK, FOS, JUN, GLI, SHH, TCF, AR_ERG}; level 1 if active inputs are exactly {E2F1, ERK, FOS, JUN, GLI, SHH, TCF, AR_ERG, mTORC1}; level 1 if active inputs are exactly {E2F1, ERK, FOS, JUN, GLI, p38}; level 1 if active inputs are exactly {E2F1, ERK, FOS, JUN, GLI, p38, mTORC1}; level 1 if active inputs are exactly {E2F1, ERK, FOS, JUN, GLI, p38, AR_ERG}; level 1 if active inputs are exactly {E2F1, ERK, FOS, JUN, GLI, p38, AR_ERG, mTORC1}; level 1 if active inputs are exactly {E2F1, ERK, FOS, JUN, GLI, p38, TCF}; level 1 if active inputs are exactly {E2F1, ERK, FOS, JUN, GLI, p38, TCF, mTORC1}; level 1 if active inputs are exactly {E2F1, ERK, FOS, JUN, GLI, p38, TCF, AR_ERG}; level 1 if active inputs are exactly {E2F1, ERK, FOS, JUN, GLI, p38, TCF, AR_ERG, mTORC1}; level 1 if active inputs are exactly {E2F1, ERK, FOS, JUN, GLI, p38, SHH}; level 1 if active inputs are exactly {E2F1, ERK, FOS, JUN, GLI, p38, SHH, mTORC1}; level 1 if active inputs are exactly {E2F1, ERK, FOS, JUN, GLI, p38, SHH, AR_ERG}; level 1 if active inputs are exactly {E2F1, ERK, FOS, JUN, GLI, p38, SHH, AR_ERG, mTORC1}; level 1 if active inputs are exactly {E2F1, ERK, FOS, JUN, GLI, p38, SHH, TCF}; level 1 if active inputs are exactly {E2F1, ERK, FOS, JUN, GLI, p38, SHH, TCF, mTORC1}; level 1 if active inputs are exactly {E2F1, ERK, FOS, JUN, GLI, p38, SHH, TCF, AR_ERG}; level 1 if active inputs are exactly {E2F1, ERK, FOS, JUN, GLI, p38, SHH, TCF, AR_ERG, mTORC1}; level 1 if active inputs are exactly {E2F1, ERK, FOS, JUN, GLI, NF_kB}; level 1 if active inputs are exactly {E2F1, ERK, FOS, JUN, GLI, NF_kB, mTORC1}; level 1 if active inputs are exactly {E2F1, ERK, FOS, JUN, GLI, NF_kB, AR_ERG}; level 1 if active inputs are exactly {E2F1, ERK, FOS, JUN, GLI, NF_kB, AR_ERG, mTORC1}; level 1 if active inputs are exactly {E2F1, ERK, FOS, JUN, GLI, NF_kB, TCF}; level 1 if active inputs are exactly {E2F1, ERK, FOS, JUN, GLI, NF_kB, TCF, mTORC1}; level 1 if active inputs are exactly {E2F1, ERK, FOS, JUN, GLI, NF_kB, TCF, AR_ERG}; level 1 if active inputs are exactly {E2F1, ERK, FOS, JUN, GLI, NF_kB, TCF, AR_ERG, mTORC1}; level 1 if active inputs are exactly {E2F1, ERK, FOS, JUN, GLI, NF_kB, SHH}; level 1 if active inputs are exactly {E2F1, ERK, FOS, JUN, GLI, NF_kB, SHH, mTORC1}; level 1 if active inputs are exactly {E2F1, ERK, FOS, JUN, GLI, NF_kB, SHH, AR_ERG}; level 1 if active inputs are exactly {E2F1, ERK, FOS, JUN, GLI, NF_kB, SHH, AR_ERG, mTORC1}; level 1 if active inputs are exactly {E2F1, ERK, FOS, JUN, GLI, NF_kB, SHH, TCF}; level 1 if active inputs are exactly {E2F1, ERK, FOS, JUN, GLI, NF_kB, SHH, TCF, mTORC1}; level 1 if active inputs are exactly {E2F1, ERK, FOS, JUN, GLI, NF_kB, SHH, TCF, AR_ERG}; level 1 if active inputs are exactly {E2F1, ERK, FOS, JUN, GLI, NF_kB, SHH, TCF, AR_ERG, mTORC1}; level 1 if active inputs are exactly {E2F1, ERK, FOS, JUN, GLI, NF_kB, p38}; level 1 if active inputs are exactly {E2F1, ERK, FOS, JUN, GLI, NF_kB, p38, mTORC1}; level 1 if active inputs are exactly {E2F1, ERK, FOS, JUN, GLI, NF_kB, p38, AR_ERG}; level 1 if active inputs are exactly {E2F1, ERK, FOS, JUN, GLI, NF_kB, p38, AR_ERG, mTORC1}; level 1 if active inputs are exactly {E2F1, ERK, FOS, JUN, GLI, NF_kB, p38, TCF}; level 1 if active inputs are exactly {E2F1, ERK, FOS, JUN, GLI, NF_kB, p38, TCF, mTORC1}; level 1 if active inputs are exactly {E2F1, ERK, FOS, JUN, GLI, NF_kB, p38, TCF, AR_ERG}; level 1 if active inputs are exactly {E2F1, ERK, FOS, JUN, GLI, NF_kB, p38, TCF, AR_ERG, mTORC1}; level 1 if active inputs are exactly {E2F1, ERK, FOS, JUN, GLI, NF_kB, p38, SHH}; level 1 if active inputs are exactly {E2F1, ERK, FOS, JUN, GLI, NF_kB, p38, SHH, mTORC1}; level 1 if active inputs are exactly {E2F1, ERK, FOS, JUN, GLI, NF_kB, p38, SHH, AR_ERG}; level 1 if active inputs are exactly {E2F1, ERK, FOS, JUN, GLI, NF_kB, p38, SHH, AR_ERG, mTORC1}; level 1 if active inputs are exactly {E2F1, ERK, FOS, JUN, GLI, NF_kB, p38, SHH, TCF}; level 1 if active inputs are exactly {E2F1, ERK, FOS, JUN, GLI, NF_kB, p38, SHH, TCF, mTORC1}; level 1 if active inputs are exactly {E2F1, ERK, FOS, JUN, GLI, NF_kB, p38, SHH, TCF, AR_ERG}; level 1 if active inputs are exactly {E2F1, ERK, FOS, JUN, GLI, NF_kB, p38, SHH, TCF, AR_ERG, mTORC1}; level 1 if active inputs are exactly {E2F1, ERG}; level 1 if active inputs are exactly {E2F1, ERG, mTORC1}; level 1 if active inputs are exactly {E2F1, ERG, AR_ERG}; level 1 if active inputs are exactly {E2F1, ERG, AR_ERG, mTORC1}; level 1 if active inputs are exactly {E2F1, ERG, TCF}; level 1 if active inputs are exactly {E2F1, ERG, TCF, mTORC1}; level 1 if active inputs are exactly {E2F1, ERG, TCF, AR_ERG}; level 1 if active inputs are exactly {E2F1, ERG, TCF, AR_ERG, mTORC1}; level 1 if active inputs are exactly {E2F1, ERG, SHH}; level 1 if active inputs are exactly {E2F1, ERG, SHH, mTORC1}; level 1 if active inputs are exactly {E2F1, ERG, SHH, AR_ERG}; level 1 if active inputs are exactly {E2F1, ERG, SHH, AR_ERG, mTORC1}; level 1 if active inputs are exactly {E2F1, ERG, SHH, TCF}; level 1 if active inputs are exactly {E2F1, ERG, SHH, TCF, mTORC1}; level 1 if active inputs are exactly {E2F1, ERG, SHH, TCF, AR_ERG}; level 1 if active inputs are exactly {E2F1, ERG, SHH, TCF, AR_ERG, mTORC1}; level 1 if active inputs are exactly {E2F1, ERG, p38}; level 1 if active inputs are exactly {E2F1, ERG, p38, mTORC1}; level 1 if active inputs are exactly {E2F1, ERG, p38, AR_ERG}; level 1 if active inputs are exactly {E2F1, ERG, p38, AR_ERG, mTORC1}; level 1 if active inputs are exactly {E2F1, ERG, p38, TCF}; level 1 if active inputs are exactly {E2F1, ERG, p38, TCF, mTORC1}; level 1 if active inputs are exactly {E2F1, ERG, p38, TCF, AR_ERG}; level 1 if active inputs are exactly {E2F1, ERG, p38, TCF, AR_ERG, mTORC1}; level 1 if active inputs are exactly {E2F1, ERG, p38, SHH}; level 1 if active inputs are exactly {E2F1, ERG, p38, SHH, mTORC1}; level 1 if active inputs are exactly {E2F1, ERG, p38, SHH, AR_ERG}; level 1 if active inputs are exactly {E2F1, ERG, p38, SHH, AR_ERG, mTORC1}; level 1 if active inputs are exactly {E2F1, ERG, p38, SHH, TCF}; level 1 if active inputs are exactly {E2F1, ERG, p38, SHH, TCF, mTORC1}; level 1 if active inputs are exactly {E2F1, ERG, p38, SHH, TCF, AR_ERG}; level 1 if active inputs are exactly {E2F1, ERG, p38, SHH, TCF, AR_ERG, mTORC1}; level 1 if active inputs are exactly {E2F1, ERG, NF_kB}; level 1 if active inputs are exactly {E2F1, ERG, NF_kB, mTORC1}; level 1 if active inputs are exactly {E2F1, ERG, NF_kB, AR_ERG}; level 1 if active inputs are exactly {E2F1, ERG, NF_kB, AR_ERG, mTORC1}; level 1 if active inputs are exactly {E2F1, ERG, NF_kB, TCF}; level 1 if active inputs are exactly {E2F1, ERG, NF_kB, TCF, mTORC1}; level 1 if active inputs are exactly {E2F1, ERG, NF_kB, TCF, AR_ERG}; level 1 if active inputs are exactly {E2F1, ERG, NF_kB, TCF, AR_ERG, mTORC1}; level 1 if active inputs are exactly {E2F1, ERG, NF_kB, SHH}; level 1 if active inputs are exactly {E2F1, ERG, NF_kB, SHH, mTORC1}; level 1 if active inputs are exactly {E2F1, ERG, NF_kB, SHH, AR_ERG}; level 1 if active inputs are exactly {E2F1, ERG, NF_kB, SHH, AR_ERG, mTORC1}; level 1 if active inputs are exactly {E2F1, ERG, NF_kB, SHH, TCF}; level 1 if active inputs are exactly {E2F1, ERG, NF_kB, SHH, TCF, mTORC1}; level 1 if active inputs are exactly {E2F1, ERG, NF_kB, SHH, TCF, AR_ERG}; level 1 if active inputs are exactly {E2F1, ERG, NF_kB, SHH, TCF, AR_ERG, mTORC1}; level 1 if active inputs are exactly {E2F1, ERG, NF_kB, p38}; level 1 if active inputs are exactly {E2F1, ERG, NF_kB, p38, mTORC1}; level 1 if active inputs are exactly {E2F1, ERG, NF_kB, p38, AR_ERG}; level 1 if active inputs are exactly {E2F1, ERG, NF_kB, p38, AR_ERG, mTORC1}; level 1 if active inputs are exactly {E2F1, ERG, NF_kB, p38, TCF}; level 1 if active inputs are exactly {E2F1, ERG, NF_kB, p38, TCF, mTORC1}; level 1 if active inputs are exactly {E2F1, ERG, NF_kB, p38, TCF, AR_ERG}; level 1 if active inputs are exactly {E2F1, ERG, NF_kB, p38, TCF, AR_ERG, mTORC1}; level 1 if active inputs are exactly {E2F1, ERG, NF_kB, p38, SHH}; level 1 if active inputs are exactly {E2F1, ERG, NF_kB, p38, SHH, mTORC1}; level 1 if active inputs are exactly {E2F1, ERG, NF_kB, p38, SHH, AR_ERG}; level 1 if active inputs are exactly {E2F1, ERG, NF_kB, p38, SHH, AR_ERG, mTORC1}; level 1 if active inputs are exactly {E2F1, ERG, NF_kB, p38, SHH, TCF}; level 1 if active inputs are exactly {E2F1, ERG, NF_kB, p38, SHH, TCF, mTORC1}; level 1 if active inputs are exactly {E2F1, ERG, NF_kB, p38, SHH, TCF, AR_ERG}; level 1 if active inputs are exactly {E2F1, ERG, NF_kB, p38, SHH, TCF, AR_ERG, mTORC1}; level 1 if active inputs are exactly {E2F1, ERG, GLI}; level 1 if active inputs are exactly {E2F1, ERG, GLI, mTORC1}; level 1 if active inputs are exactly {E2F1, ERG, GLI, AR_ERG}; level 1 if active inputs are exactly {E2F1, ERG, GLI, AR_ERG, mTORC1}; level 1 if active inputs are exactly {E2F1, ERG, GLI, TCF}; level 1 if active inputs are exactly {E2F1, ERG, GLI, TCF, mTORC1}; level 1 if active inputs are exactly {E2F1, ERG, GLI, TCF, AR_ERG}; level 1 if active inputs are exactly {E2F1, ERG, GLI, TCF, AR_ERG, mTORC1}; level 1 if active inputs are exactly {E2F1, ERG, GLI, SHH}; level 1 if active inputs are exactly {E2F1, ERG, GLI, SHH, mTORC1}; level 1 if active inputs are exactly {E2F1, ERG, GLI, SHH, AR_ERG}; level 1 if active inputs are exactly {E2F1, ERG, GLI, SHH, AR_ERG, mTORC1}; level 1 if active inputs are exactly {E2F1, ERG, GLI, SHH, TCF}; level 1 if active inputs are exactly {E2F1, ERG, GLI, SHH, TCF, mTORC1}; level 1 if active inputs are exactly {E2F1, ERG, GLI, SHH, TCF, AR_ERG}; level 1 if active inputs are exactly {E2F1, ERG, GLI, SHH, TCF, AR_ERG, mTORC1}; level 1 if active inputs are exactly {E2F1, ERG, GLI, p38}; level 1 if active inputs are exactly {E2F1, ERG, GLI, p38, mTORC1}; level 1 if active inputs are exactly {E2F1, ERG, GLI, p38, AR_ERG}; level 1 if active inputs are exactly {E2F1, ERG, GLI, p38, AR_ERG, mTORC1}; level 1 if active inputs are exactly {E2F1, ERG, GLI, p38, TCF}; level 1 if active inputs are exactly {E2F1, ERG, GLI, p38, TCF, mTORC1}; level 1 if active inputs are exactly {E2F1, ERG, GLI, p38, TCF, AR_ERG}; level 1 if active inputs are exactly {E2F1, ERG, GLI, p38, TCF, AR_ERG, mTORC1}; level 1 if active inputs are exactly {E2F1, ERG, GLI, p38, SHH}; level 1 if active inputs are exactly {E2F1, ERG, GLI, p38, SHH, mTORC1}; level 1 if active inputs are exactly {E2F1, ERG, GLI, p38, SHH, AR_ERG}; level 1 if active inputs are exactly {E2F1, ERG, GLI, p38, SHH, AR_ERG, mTORC1}; level 1 if active inputs are exactly {E2F1, ERG, GLI, p38, SHH, TCF}; level 1 if active inputs are exactly {E2F1, ERG, GLI, p38, SHH, TCF, mTORC1}; level 1 if active inputs are exactly {E2F1, ERG, GLI, p38, SHH, TCF, AR_ERG}; level 1 if active inputs are exactly {E2F1, ERG, GLI, p38, SHH, TCF, AR_ERG, mTORC1}; level 1 if active inputs are exactly {E2F1, ERG, GLI, NF_kB}; level 1 if active inputs are exactly {E2F1, ERG, GLI, NF_kB, mTORC1}; level 1 if active inputs are exactly {E2F1, ERG, GLI, NF_kB, AR_ERG}; level 1 if active inputs are exactly {E2F1, ERG, GLI, NF_kB, AR_ERG, mTORC1}; level 1 if active inputs are exactly {E2F1, ERG, GLI, NF_kB, TCF}; level 1 if active inputs are exactly {E2F1, ERG, GLI, NF_kB, TCF, mTORC1}; level 1 if active inputs are exactly {E2F1, ERG, GLI, NF_kB, TCF, AR_ERG}; level 1 if active inputs are exactly {E2F1, ERG, GLI, NF_kB, TCF, AR_ERG, mTORC1}; level 1 if active inputs are exactly {E2F1, ERG, GLI, NF_kB, SHH}; level 1 if active inputs are exactly {E2F1, ERG, GLI, NF_kB, SHH, mTORC1}; level 1 if active inputs are exactly {E2F1, ERG, GLI, NF_kB, SHH, AR_ERG}; level 1 if active inputs are exactly {E2F1, ERG, GLI, NF_kB, SHH, AR_ERG, mTORC1}; level 1 if active inputs are exactly {E2F1, ERG, GLI, NF_kB, SHH, TCF}; level 1 if active inputs are exactly {E2F1, ERG, GLI, NF_kB, SHH, TCF, mTORC1}; level 1 if active inputs are exactly {E2F1, ERG, GLI, NF_kB, SHH, TCF, AR_ERG}; level 1 if active inputs are exactly {E2F1, ERG, GLI, NF_kB, SHH, TCF, AR_ERG, mTORC1}; level 1 if active inputs are exactly {E2F1, ERG, GLI, NF_kB, p38}; level 1 if active inputs are exactly {E2F1, ERG, GLI, NF_kB, p38, mTORC1}; level 1 if active inputs are exactly {E2F1, ERG, GLI, NF_kB, p38, AR_ERG}; level 1 if active inputs are exactly {E2F1, ERG, GLI, NF_kB, p38, AR_ERG, mTORC1}; level 1 if active inputs are exactly {E2F1, ERG, GLI, NF_kB, p38, TCF}; level 1 if active inputs are exactly {E2F1, ERG, GLI, NF_kB, p38, TCF, mTORC1}; level 1 if active inputs are exactly {E2F1, ERG, GLI, NF_kB, p38, TCF, AR_ERG}; level 1 if active inputs are exactly {E2F1, ERG, GLI, NF_kB, p38, TCF, AR_ERG, mTORC1}; level 1 if active inputs are exactly {E2F1, ERG, GLI, NF_kB, p38, SHH}; level 1 if active inputs are exactly {E2F1, ERG, GLI, NF_kB, p38, SHH, mTORC1}; level 1 if active inputs are exactly {E2F1, ERG, GLI, NF_kB, p38, SHH, AR_ERG}; level 1 if active inputs are exactly {E2F1, ERG, GLI, NF_kB, p38, SHH, AR_ERG, mTORC1}; level 1 if active inputs are exactly {E2F1, ERG, GLI, NF_kB, p38, SHH, TCF}; level 1 if active inputs are exactly {E2F1, ERG, GLI, NF_kB, p38, SHH, TCF, mTORC1}; level 1 if active inputs are exactly {E2F1, ERG, GLI, NF_kB, p38, SHH, TCF, AR_ERG}; level 1 if active inputs are exactly {E2F1, ERG, GLI, NF_kB, p38, SHH, TCF, AR_ERG, mTORC1}; level 1 if active inputs are exactly {E2F1, ERG, JUN}; level 1 if active inputs are exactly {E2F1, ERG, JUN, mTORC1}; level 1 if active inputs are exactly {E2F1, ERG, JUN, AR_ERG}; level 1 if active inputs are exactly {E2F1, ERG, JUN, AR_ERG, mTORC1}; level 1 if active inputs are exactly {E2F1, ERG, JUN, TCF}; level 1 if active inputs are exactly {E2F1, ERG, JUN, TCF, mTORC1}; level 1 if active inputs are exactly {E2F1, ERG, JUN, TCF, AR_ERG}; level 1 if active inputs are exactly {E2F1, ERG, JUN, TCF, AR_ERG, mTORC1}; level 1 if active inputs are exactly {E2F1, ERG, JUN, SHH}; level 1 if active inputs are exactly {E2F1, ERG, JUN, SHH, mTORC1}; level 1 if active inputs are exactly {E2F1, ERG, JUN, SHH, AR_ERG}; level 1 if active inputs are exactly {E2F1, ERG, JUN, SHH, AR_ERG, mTORC1}; level 1 if active inputs are exactly {E2F1, ERG, JUN, SHH, TCF}; level 1 if active inputs are exactly {E2F1, ERG, JUN, SHH, TCF, mTORC1}; level 1 if active inputs are exactly {E2F1, ERG, JUN, SHH, TCF, AR_ERG}; level 1 if active inputs are exactly {E2F1, ERG, JUN, SHH, TCF, AR_ERG, mTORC1}; level 1 if active inputs are exactly {E2F1, ERG, JUN, p38}; level 1 if active inputs are exactly {E2F1, ERG, JUN, p38, mTORC1}; level 1 if active inputs are exactly {E2F1, ERG, JUN, p38, AR_ERG}; level 1 if active inputs are exactly {E2F1, ERG, JUN, p38, AR_ERG, mTORC1}; level 1 if active inputs are exactly {E2F1, ERG, JUN, p38, TCF}; level 1 if active inputs are exactly {E2F1, ERG, JUN, p38, TCF, mTORC1}; level 1 if active inputs are exactly {E2F1, ERG, JUN, p38, TCF, AR_ERG}; level 1 if active inputs are exactly {E2F1, ERG, JUN, p38, TCF, AR_ERG, mTORC1}; level 1 if active inputs are exactly {E2F1, ERG, JUN, p38, SHH}; level 1 if active inputs are exactly {E2F1, ERG, JUN, p38, SHH, mTORC1}; level 1 if active inputs are exactly {E2F1, ERG, JUN, p38, SHH, AR_ERG}; level 1 if active inputs are exactly {E2F1, ERG, JUN, p38, SHH, AR_ERG, mTORC1}; level 1 if active inputs are exactly {E2F1, ERG, JUN, p38, SHH, TCF}; level 1 if active inputs are exactly {E2F1, ERG, JUN, p38, SHH, TCF, mTORC1}; level 1 if active inputs are exactly {E2F1, ERG, JUN, p38, SHH, TCF, AR_ERG}; level 1 if active inputs are exactly {E2F1, ERG, JUN, p38, SHH, TCF, AR_ERG, mTORC1}; level 1 if active inputs are exactly {E2F1, ERG, JUN, NF_kB}; level 1 if active inputs are exactly {E2F1, ERG, JUN, NF_kB, mTORC1}; level 1 if active inputs are exactly {E2F1, ERG, JUN, NF_kB, AR_ERG}; level 1 if active inputs are exactly {E2F1, ERG, JUN, NF_kB, AR_ERG, mTORC1}; level 1 if active inputs are exactly {E2F1, ERG, JUN, NF_kB, TCF}; level 1 if active inputs are exactly {E2F1, ERG, JUN, NF_kB, TCF, mTORC1}; level 1 if active inputs are exactly {E2F1, ERG, JUN, NF_kB, TCF, AR_ERG}; level 1 if active inputs are exactly {E2F1, ERG, JUN, NF_kB, TCF, AR_ERG, mTORC1}; level 1 if active inputs are exactly {E2F1, ERG, JUN, NF_kB, SHH}; level 1 if active inputs are exactly {E2F1, ERG, JUN, NF_kB, SHH, mTORC1}; level 1 if active inputs are exactly {E2F1, ERG, JUN, NF_kB, SHH, AR_ERG}; level 1 if active inputs are exactly {E2F1, ERG, JUN, NF_kB, SHH, AR_ERG, mTORC1}; level 1 if active inputs are exactly {E2F1, ERG, JUN, NF_kB, SHH, TCF}; level 1 if active inputs are exactly {E2F1, ERG, JUN, NF_kB, SHH, TCF, mTORC1}; level 1 if active inputs are exactly {E2F1, ERG, JUN, NF_kB, SHH, TCF, AR_ERG}; level 1 if active inputs are exactly {E2F1, ERG, JUN, NF_kB, SHH, TCF, AR_ERG, mTORC1}; level 1 if active inputs are exactly {E2F1, ERG, JUN, NF_kB, p38}; level 1 if active inputs are exactly {E2F1, ERG, JUN, NF_kB, p38, mTORC1}; level 1 if active inputs are exactly {E2F1, ERG, JUN, NF_kB, p38, AR_ERG}; level 1 if active inputs are exactly {E2F1, ERG, JUN, NF_kB, p38, AR_ERG, mTORC1}; level 1 if active inputs are exactly {E2F1

This is defaultID (GINsim logical model, repository sybila/biodivine-boolean-models). (part 12 of 16)